PGGT1B: innate immunity interactions
Curated in InnateDB. Organism: Homo sapiens.

PGGT1B interacts with POLR2F (transcriptional regulation; PGGT1B dna). chromatin immunoprecipitation assay, lymphocyte, Burkitt lymphoma cell line, PMID 23994473